Slc6a7 (MGI:MGI:2147363)
Organism: Mus musculus
Type: Gene Ontology causal activity model

Annotated activities:
- Slc6a7 has L-proline transmembrane transporter activity [PMID 19029042]
- Slc6a7 acts causally upstream of or within proline transmembrane transport [PMID 19029042]